MAPK
Homo sapiens, iPTMnet

Substrates (phosphorylation sites) (18):
- ASB2 (ankyrin repeat and SOCS box containing 2): S371 (UniProt); PMID 24044920
- BCL2L11 (BCL2 like 11): S69 (UniProt); PMID 15486195
- CEBPB (CCAAT enhancer binding protein beta): T235 (UniProt); PMID 11684016
- DUSP4 (dual specificity phosphatase 4): S386 (UniProt); S391 (UniProt); PMID 21084841
- KRT8 (keratin 8): S432 (UniProt); S74 (UniProt); PMID 18669648, 11781324
- MCL1 (MCL1 apoptosis regulator, BCL2 family member): T163 (UniProt); PMID 12223490
- MEF2A (myocyte enhancer factor 2A): S453 (UniProt); PMID 9858528
- MITF (melanocyte inducing transcription factor): S180 (UniProt); PMID 10673502
- NCOA6 (nuclear receptor coactivator 6): S884 (UniProt); PMID 11773444
- NR2C2 (nuclear receptor subfamily 2 group C member 2): S19 (UniProt); S68 (UniProt); PMID 19690332, 20068231
- PGR (progesterone receptor): S345 (UniProt); PMID 11110801
- PLA2G4A (phospholipase A2 group IVA): S505 (UniProt); PMID 8381049
- POU5F1 (POU class 5 homeobox 1): S111 (UniProt); PMID 22474382
- PTPN5 (protein tyrosine phosphatase non-receptor type 5): S268 (UniProt); T255 (UniProt); PMID 21777200
- RPS3 (ribosomal protein S3): T42 (UniProt); PMID 15950189
- SMAD3 (SMAD family member 3): S204 (UniProt); S208 (UniProt); T179 (UniProt); PMID 15241418
- SPHK2 (sphingosine kinase 2): S387 (UniProt); T614 (UniProt); PMID 17311928
- SYN3 (synapsin III): S470 (UniProt); PMID 14732590
